Compound: L-Threonine O-3-phosphate
KEGG compound C12147
Also called: L-Threonine phosphate; O-Phospho-L-threonine

Properties
Formula: C4H10NO6P
Exact mass: 199.0246
Mol weight: 199.10

Reactions
L-Threonine O-3-phosphate <=> D-1-Aminopropan-2-ol O-phosphate + CO2 (R06530, EC 4.1.1.81)
L-Threonine + ATP <=> L-Threonine O-3-phosphate + ADP (R06531, EC 2.7.1.177)

Pathways
Porphyrin metabolism (map00860)
Metabolic pathways (map01100)

Cross-references
PubChem: 14294
ChEBI: 190018 37525
PDB-CCD: TPO[PDBj]
J-GLOBAL: J203.332A
